Pathway: ppGpp biosynthesis
Organism: Mycobacterium tuberculosis (strain CDC 1551 / Oshkosh)

Class: Purine metabolism

Sub-pathway: ppGpp from GDP
Step 1 of 1: Bifunctional (p)ppGpp synthase/hydrolase RelA, gene relA (MT2660), UniProt P9WHG8, EC 2.7.6.5, 3.1.7.2
  guanosine 3',5'-bis(diphosphate) + H2O = GDP + diphosphate + H(+) [RHEA:14253]
  GTP + ATP = guanosine 3'-diphosphate 5'-triphosphate + AMP [RHEA:22088]
  Cofactors: Mg(2+), Mn(2+)
  Function: In eubacteria ppGpp (guanosine 3'-diphosphate 5'-diphosphate) is a mediator of the stringent response that coordinates a variety of cellular activities in response to changes in nutritional abundance. This enzyme catalyzes both the formation of pppGpp, which is then hydrolyzed to form ppGpp, as well as the hydrolysis of ppGpp. RelA is probably a key factor in the pathogenesis of M.tuberculosis as it regulates the intracellular concentrations of (p)ppGpp (By similarity).

Sub-pathway: ppGpp from GTP
Step 1 of 2: Bifunctional (p)ppGpp synthase/hydrolase RelA, gene relA (MT2660), UniProt P9WHG8, EC 2.7.6.5, 3.1.7.2
  guanosine 3',5'-bis(diphosphate) + H2O = GDP + diphosphate + H(+) [RHEA:14253]
  GTP + ATP = guanosine 3'-diphosphate 5'-triphosphate + AMP [RHEA:22088]
  Cofactors: Mg(2+), Mn(2+)
